# Transferred to 3.4.23.4
EC 3.4.4.3
Class: Hydrolases > Acting on peptide bonds (peptidases) > Peptidyl peptide hydrolases (deleted sub-subclass)

Comment:
Transferred entry: rennin. Now EC 3.4.23.4, chymosin

History:
EC 3.4.4.3 created 1961, deleted 1972
